EC 2.3.1.B2: type I polyhydroxybutyrate synthase (BRENDA)
Reaction: 3-hydroxybutyryl-CoA + [(R)-3-hydroxybutanoate]n = [(R)-3-hydroxybutanoate]n+1 + CoA
Class: Transferases > Acyltransferases > Transferring groups other than aminoacyl groups
Synonyms: class I PHA synthase, class I PhaCRe, class I PHB synthase, class I polyhydroxybutyrate synthase, PHA synthase, PHA synthase 1, PHA synthase I, PhaC, PhaCRe, PHB synthase, PhbCRe, poly(3-hydroxybutyrate) synthase, polyhydroxyalkanoate synthase, polyhydroxyalkanoic synthase I, polyhydroxybutyrate synthase, Q667_12980, type I PHA synthase, type I polyhydroxyalkanoate synthase